Drug group: Atracurium
KEGG drug group DG00771

Class
- Musculo-skeletal system agent
- DG02029  Muscle relaxant
- DG01696  Peripherally-acting muscle relaxant
- DG03117  Nondepolarizing neuromuscular blocking agent
- DG01742  Quaternary ammonium compound type muscle relaxant

Members
- C07548  Atracurium
- D00758  Atracurium besylate (USP); Atracurium besilate (INN)  <US>

Comment
- ATC code: M03AC04
